Relations of Homo sapiens LINC02860 in Comparative Toxicogenomics Database, through Pathway Commons

LINC02860 is affected by benzo[a]pyrene [PMID 27901495]; bisphenol A [PMID 31601247]; cyclosporin A [PMID 27989131].